Reaction: UDPglucose + Ferulate <-> UDP + 1-O-Feruloyl-beta-D-glucose (SABIO-RK)
MetaNetX Reaction: MNXR172326

Arabidopsis thaliana: hydroxycinnamate 4-beta-glucosyltransferase (EC 2.4.1.126).
  - UDPglucose + Ferulate => UDP + 1-O-Feruloyl-beta-D-glucose; rate law Michaelis-Menten; recombinant; pH 6, 20 °C; concentration(Ferulate) 0 to 0.001 M, Km(Ferulate) 0.00034 M, concentration(unknown compound) 0.001 mg/ml, concentration(UDPglucose) 0.01 M, Vmax 9.12e-06 katal g^-1
Arabidopsis thaliana: hydroxycinnamate 4-beta-glucosyltransferase (EC 2.4.1.126), UGT84A3 (O23401). Source: Identification of glucosyltransferase genes involved in sinapate metabolism and lignin synthesis in Arabidopsis (PMID 11042211).
  - Ferulate + UDPglucose => UDP + 1-O-Feruloyl-beta-D-glucose; rate law Michaelis-Menten; recombinant; pH 6, 20 °C; concentration(Ferulate) 0 to 0.001 M, Km(Ferulate) 0.00024 M, concentration(unknown compound) 0.001 mg/ml, concentration(UDPglucose) 0.01 M, Vmax 1.508e-05 katal g^-1